Pathway figure: Robustness and Plasticity of Metabolic Pathway Flux among Uropathogenic Isolates of Pseudomonas aeruginosa
Paper: Robustness and Plasticity of Metabolic Pathway Flux among Uropathogenic Isolates of Pseudomonas aeruginosa . Antje Berger, et al. PLoS One. 2014;9(4):e88368. PMC3977821, F4

Caption: Flux is given as average flux of all strains and is expressed as a molar percentage of the average glucose uptake rate of all strains (8.6 mmol g−1 h−1, calculated from the individual rates in ). Open arrows indicate flux toward biomass. For reversible reactions, the direction of net flux is indicated by a dashed arrow. The errors given for each flux reflect the corresponding 90% confidence intervals. The full flux data sets are presented in Supporting Information. Metabolic and isotopic steady states are ensured by constant stoichiometry, kinetics, and the constant 13C-labeling patterns of recruited metabolites during cultivation (see , ). Abbreviations are as follows: Entner-Doudoroff pathway (EDP), Embden-Meyerhof-Parnas pathway (EMPP), pentose phosphate pathway (PPP), glyoxylate (Gly) shunt, and tricarboxylic acid (TCA) cycle.
